4-hydroxymercuribenzoate
Sus scrofa, Comparative Toxicogenomics Database, MeSH C030601

4-hydroxymercuribenzoate results in decreased activity of protein:
- CBR1 (PMID 15145449)

Interactions in context:
- NADP inhibits the reaction [4-hydroxymercuribenzoate results in decreased activity of CBR1 protein] (PMID 15145449)
